PpGpp biosynthesis in Vibrio cholerae serotype O1 (strain ATCC 39541 / Classical Ogawa 395 / O395)

Class: Purine metabolism

Sub-pathway: ppGpp from GTP
Step 2 of 2: Guanosine-5'-triphosphate,3'-diphosphate pyrophosphatase, gene gppA (VC0395_A2696), UniProt A5F3R3, EC 3.6.1.40
  guanosine 3'-diphosphate 5'-triphosphate + H2O = guanosine 3',5'-bis(diphosphate) + phosphate + H(+) [RHEA:13073]
  Evidence for the pathway: by sequence model
